Reaction: GDP (MNXM1103285) + Coenzyme ferredoxin 420-3 (MNXM5686) + phosphate (MNXM9) = GTP (MNXM1103553) + oxidized coenzyme F420-2 (MNXM1364226) + L-glutamate (MNXM741173)
Not balanced or not checked.
Compounds:
- GDP (MNXM1103285; chebi:58189), C10H12N5O11P2, charge -3, SMILES NC1=NC2=C(N=CN2[C@@H]2O[C@H](COP(=O)([O-])OP(=O)([O-])[O-])[C@@H](O)[C@H]2O)C(=O)N1
- Coenzyme ferredoxin 420-3 (MNXM5686; biggM:f420_3)
- phosphate (MNXM9; chebi:43474), HO4P, charge -2, SMILES [H]OP(=O)([O-])[O-]
- GTP (MNXM1103553; chebi:37565), C10H12N5O14P3, charge -4, SMILES NC1=NC2=C(N=CN2[C@@H]2O[C@H](COP(=O)([O-])OP(=O)([O-])OP(=O)([O-])[O-])[C@@H](O)[C@H]2O)C(=O)N1
- oxidized coenzyme F420-2 (MNXM1364226; chebi:57922), C29H31N5O18P, charge -5, SMILES C[C@H](OP(=O)([O-])OC[C@@H](O)[C@@H](O)[C@@H](O)CN1C2=CC(O)=CC=C2C=C2C(=O)[N-]C(=O)N=C21)C(=O)N[C@@H](CCC(=O)N[C@@H](CCC(=O)[O-])C(=O)[O-])C(=O)[O-]
- L-glutamate (MNXM741173; chebi:29985), C5H8NO4, charge -1, SMILES [NH3+][C@@H](CCC(=O)[O-])C(=O)[O-]

The same reaction in each source database:
- ModelSEED: L-Glutamate + GTP + coenzyme ferredoxin 420-2 (oxidized) = Phosphate + GDP + H+ + coenzyme ferredoxin 420-3

Names: gamma-F420-2:gamma-L-glutamate ligase; GF4GL-2

Source identifiers: ModelSEED rxn10527
MetaNetX MNXR144993
